Nalidixic Acid
Homo sapiens, Comparative Toxicogenomics Database, MeSH D009268

Nalidixic Acid results in decreased expression of mRNA:
- MMP13 (PMID 16148020)

Interactions in context:
- Nalidixic Acid inhibits the reaction [IL1B protein results in increased expression of MMP13 mRNA] (PMID 16148020)
